n-THgtg5 (MGI:MGI:4413895)
Organism: Mus musculus
Type: Gene Ontology causal activity model

Annotated activities:
- n-THgtg5 acts causally upstream of or within translational elongation [PMID 3641049]
- n-THgtg5 has triplet codon-amino acid adaptor activity [PMID 3641049]
Other statements:
- n-THgtg5 has no recorded location [GO_REF:0000015]